A compound

[Properties]
  Formula: C16H14Cl2O3
  Exact mass: 324.0320
  Mol weight: 325.18

[Classification]
  Pesticides > Obsolete pesticides > Insecticides > Acaricides

Name of this compound: Chlorobenzilate
KEGG compound C14574
Also called: Ethyl-4,4'-dichlorobenzilate; Ethyl 2-hydroxy-2,2-bis(4-chlorophenyl)acetate

[Cross-references]
  CAS: 510-15-6
  PubChem: 17395574
  NIKKAJI: J3.285I
